Pathway: AMP biosynthesis via de novo pathway
Organism: Fusobacterium nucleatum subsp. nucleatum (strain ATCC 25586 / DSM 15643 / BCRC 10681 / CIP 101130 / JCM 8532 / KCTC 2640 / LMG 13131 / VPI 4355)

Class: Purine metabolism

Sub-pathway: AMP from IMP
Step 1 of 2: Adenylosuccinate synthetase, gene purA (FN1605), UniProt P58793, EC 6.3.4.4
  IMP + L-aspartate + GTP = N(6)-(1,2-dicarboxyethyl)-AMP + GDP + phosphate + 2 H(+) [RHEA:15753]
  Cofactors: Mg(2+)
  Location: Cytoplasm
  Evidence for the pathway: by sequence model
